Gold
Danio rerio, Comparative Toxicogenomics Database, MeSH D006046

Gold analog results in decreased expression of mRNA:
- mitfa, otx2b, pax6a, pax6b, rx1, sox10, tyr (PMID 23549158)

Gold analog results in increased expression of mRNA:
- baxa, tp53 (PMID 23549158)

Interactions in context:
- [Gold analog co-treated with Mesna] results in decreased expression of BTR29 mRNA (PMID 22263968)
- [Gold analog co-treated with Mesna] results in decreased expression of HOXC9A mRNA (PMID 22263968)
- [Gold analog co-treated with Mesna] results in decreased expression of PDE10A mRNA (PMID 22263968)
- [Gold analog co-treated with Mesna] results in decreased expression of PTRH1 mRNA (PMID 22263968)

Effects on cell and tissue processes:
- Gold analog results in increased apoptotic process, in Eye (PMID 23549158)
- Gold analog results in decreased axon development, in Neurons (PMID 23549158)
- Gold analog results in decreased eye pigmentation, in Eye, Retina (PMID 23549158)
- Gold analog results in decreased eye pigmentation, in Eye, Lens, Crystalline (PMID 23549158)
